Klf4 (MGI:MGI:1342287)
Organism: Mus musculus
Type: Gene Ontology causal activity model

Annotated activities:
- Klf4 has DNA binding [sequence similarity: PMID 15820306]
- Klf4 has DNA-binding transcription activator activity, RNA polymerase II-specific; input Dlk2; occurs in preadipocyte [direct assay: PMID 22306741]
- Klf4 has DNA-binding transcription factor activity [direct assay: PMID 17130451]
- PR:000050232 has RNA polymerase II cis-regulatory region sequence-specific DNA binding; input Esrrb; input transcriptional_cis_regulatory_region [direct assay: PMID 29593216]
- Klf4 has RNA polymerase II-specific DNA-binding transcription factor binding; input Stat3 [physical interaction: PMID 24129709]
- Klf4 acts causally upstream of or within post-embryonic camera-type eye development (results in development of cornea endothelium) [mutant phenotype: PMID 17060454]
- Klf4 acts causally upstream of or within positive regulation of transcription by RNA polymerase II (input Dusp5) [direct assay: PMID 17130451]
- Klf4 acts causally upstream of or within obsolete response to organic substance [direct assay: PMID 18400104]
- Klf4 acts causally upstream of or within positive regulation of transcription by RNA polymerase II (input Lefty1) [direct assay: PMID 24161396]
- Klf4 acts causally upstream of or within positive regulation of transcription by RNA polymerase II (input Smpd3) [direct assay: PMID 17130451]
- Klf4 acts causally upstream of or within positive regulation of transcription by RNA polymerase II (occurs in preadipocyte; input Dlk2) [mutant phenotype: PMID 22306741]
- Klf4 acts causally upstream of or within fat cell differentiation [mutant phenotype: PMID 22306741]
- Klf4 acts causally upstream of or within cell differentiation (occurs in conjunctival sac; results in acquisition of features of goblet cell) [mutant phenotype: PMID 17060454]
- Klf4 acts causally upstream of or within positive regulation of transcription by RNA polymerase II (input Cdsn) [direct assay: PMID 17130451]
- Klf4 acts causally upstream of or within positive regulation of transcription by RNA polymerase II (input Id4) [direct assay: PMID 17130451]
- Klf4 acts causally upstream of or within regulation of cell population proliferation (occurs in intestine) [genetic interaction: PMID 17671182]
- Klf4 acts causally upstream of or within stem cell population maintenance (occurs in inner cell mass; acts on population of epiblast cell) [direct assay: PMID 15358627]
- Klf4 acts causally upstream of or within positive regulation of transcription by RNA polymerase II (input Tesc) [direct assay: PMID 17130451]
- Klf4 acts causally upstream of or within epidermal cell differentiation (occurs in epidermis granular layer) [mutant phenotype: PMID 10431239]
- Klf4 acts causally upstream of or within negative regulation of cell population proliferation [direct assay: PMID 8702718]
- Klf4 acts causally upstream of or within regulation of axon regeneration [genetic interaction: PMID 24129709]
- Klf4 acts causally upstream of or within epidermis morphogenesis [mutant phenotype: PMID 10431239]
- Klf4 acts causally upstream of or within positive regulation of transcription by RNA polymerase II (input Alox12b) [direct assay: PMID 17130451]
- PR:000050232 acts causally upstream of or within positive regulation of transcription by RNA polymerase II (input Esrrb) [mutant phenotype: PMID 29593216]
- Klf4 acts causally upstream of or within cellular response to leukemia inhibitory factor [expression pattern: PMID 20439489]
- Klf4 acts causally upstream of or within positive regulation of transcription by RNA polymerase II (input Klk7) [direct assay: PMID 17130451]
- Klf4 acts causally upstream of or within response to retinoic acid (occurs in stem cell; occurs in embryo) [direct assay: PMID 18400104]
- Klf4 acts causally upstream of or within positive regulation of transcription by RNA polymerase II (input Klf3) [direct assay: PMID 17130451]
- Klf4 acts causally upstream of or within epidermal cell differentiation (occurs in tongue epithelium) [mutant phenotype: PMID 10431239]
- Klf4 acts causally upstream of or within positive regulation of transcription by RNA polymerase II (input Far2) [direct assay: PMID 17130451]
- Klf4 acts causally upstream of or within positive regulation of transcription by RNA polymerase II (input Dusp14) [direct assay: PMID 17130451]
- Klf4 acts causally upstream of or within regulation of transcription by RNA polymerase II [direct assay: PMID 19796622]
- Klf4 acts causally upstream of or within positive regulation of transcription by RNA polymerase II (input Aqp5) [direct assay: PMID 17060454]
- Klf4 acts causally upstream of or within post-embryonic camera-type eye development (results in development of cornea epithelium) [mutant phenotype: PMID 17060454]
- Klf4 acts causally upstream of or within post-embryonic camera-type eye development (results in development of cornea stroma) [mutant phenotype: PMID 17060454]
- Klf4 acts causally upstream of or within positive regulation of transcription by RNA polymerase II (input Krt12) [direct assay: PMID 17060454]
- Klf4 acts causally upstream of or within positive regulation of transcription by RNA polymerase II (input Map2) [direct assay: PMID 17130451]
- Klf4 acts causally upstream of or within negative regulation of DNA-templated transcription [mutant phenotype: PMID 24129709]
- Klf4 acts causally upstream of or within positive regulation of transcription by RNA polymerase II (input Gm2a) [direct assay: PMID 17130451]
- Klf4 acts causally upstream of or within regulation of blastocyst development [mutant phenotype: PMID 29593216]
- Klf4 has protein binding; input Zfp296 [physical interaction: PMID 24161396]
- Klf4 has sequence-specific DNA binding [direct assay: PMID 8940147]
- Klf4 has sequence-specific DNA binding; input Dlk2; occurs in preadipocyte [direct assay: PMID 22306741]
- Klf4 has transcription cis-regulatory region binding [direct assay: PMID 24161396]
Other statements:
- Klf4 (located in cytoplasm) [direct assay: PMID 24129709]
- Klf4 (located in nucleus) [direct assay: PMID 24161396]